Reaction class: C1c-C4a:N1b-*:C6a+O1a-C6a+O4a
KEGG reaction class RC00153 (atom-type changes at the reaction centre, the different atoms and the matched atoms)

## Substrate-product pairs
* Glyoxylate / (S)-Ureidoglycolate
* Glyoxylate / [Peptide]-(2S)-2-hydroxyglycine

## Reactions
* (S)-Ureidoglycolate + H2O <=> Glyoxylate + 2 Ammonia + CO2 (R00469)
* (S)-Ureidoglycolate <=> Glyoxylate + Urea (R00776)
* [Peptide]-(2S)-2-hydroxyglycine <=> [Peptide]-amide + Glyoxylate (R03874)

## Pathways
* Purine metabolism (rn00230)
* Metabolic pathways (rn01100)

## Orthologs
* ureidoglycolate lyase [EC:4.3.2.3] (K01483)
* ureidoglycolate lyase [EC:4.3.2.3] (K16856)
* ureidoglycolate amidohydrolase [EC:3.5.1.116] (K18151)
* peptidylamidoglycolate lyase [EC:4.3.2.5] (K18200)
